Ortholog: formamidopyrimidine-DNA glycosylase
KEGG ortholog K10563
Symbol: mutM, fpg
EC: 3.2.2.23, 4.2.99.18

Pathways
* Base excision repair (map03410)

Functional classification
* KEGG Orthology (KO) > Brite Hierarchies > Protein families: genetic information processing > DNA repair and recombination proteins
* Enzymes > 3. Hydrolases > 3.2  Glycosylases > 3.2.2  Hydrolysing N-glycosyl compounds > 3.2.2.23  DNA-formamidopyrimidine glycosylase
* Enzymes > 4. Lyases > 4.2  Carbon-oxygen lyases > 4.2.99  Other carbon-oxygen lyases > 4.2.99.18  DNA-(apurinic or apyrimidinic site) lyase
* DNA repair and recombination proteins > Prokaryotic type > SSBR (single strand breaks repair) > BER (base exicision repair) > DNA glycosylases

Genes in model organisms
* Arabidopsis thaliana (thale cress): MMH-1
* Escherichia coli K-12 MG1655: mutM
* Bacillus subtilis subsp. subtilis 168: mutM
* Oryza sativa japonica (Japanese rice): 4341640, 4345225
* Mycobacterium tuberculosis H37Rv: Rv0944, fpg
* Pseudomonas aeruginosa PAO1: mutM
* Synechocystis sp. PCC 6803: mutM

Cross-references
* COG: COG0266
* GO: 0034039 0140078

References
* Boiteux S et al. Formamidopyrimidine-DNA glycosylase of Escherichia coli: cloning and sequencing of the fpg structural gene and overproduction of the protein. EMBO J 6:3177-83 (1987) PMID:3319582
* Boiteux S et al. Homogeneous Escherichia coli FPG protein. A DNA glycosylase which excises imidazole ring-opened purines and nicks DNA at apurinic/apyrimidinic sites. J Biol Chem 265:3916-22 (1990) PMID:1689309
